MNXR94957: 3-oxoacyl-[acyl-carrier-protein] synthase (n-C14:0)

Reaction: CO2 (MNXM13) + 3-Oxotetradecanoyl-[acyl-carrier protein] (MNXM728614) + acyl carrier protein = Dodecanoyl-[acyl-carrier protein] (MNXM726234) + carboxyacetyl-[acyl-carrier protein] (MNXM731937)
Not balanced or not checked.
EC numbers: 2.3.1.86 (fatty-acyl-CoA synthase system)

The same reaction in each source database:
- BiGG 3OAS140 (3-oxoacyl-[acyl-carrier-protein] synthase (n-C14:0)): 3-Oxotetradecanoyl-[acyl-carrier protein] + Acyl carrier protein + CO2 CO2 = Dodecanoyl-ACP (n-C12:0ACP) + H+ + Malonyl-[acyl-carrier protein]
- BiGG 3OAS140_1 (3-oxoacyl-[acyl-carrier-protein] synthase (n-C14:0)): 3-Oxotetradecanoyl-[acyl-carrier protein] + Acyl carrier protein + CO2 CO2 = Dodecanoyl-ACP (n-C12:0ACP) + Malonyl-[acyl-carrier protein]
- BiGG 3OAS140_h (3-oxoacyl-[acyl-carrier-protein] synthase (n-C14:0)): 3-Oxotetradecanoyl-[acyl-carrier protein] + Acyl carrier protein + CO2 CO2 = Dodecanoyl-ACP (n-C12:0ACP) + H+ + Malonyl-[acyl-carrier protein]
- BiGG 3OAS140_m (3-oxoacyl-[acyl-carrier-protein] synthase (C14:0 forming)(mitochondrial)): Acyl carrier protein + CO2 CO2 + 3-Oxotetradecanoyl-[acyl-carrier protein] = Dodecanoyl-ACP (n-C12:0ACP) + H+ + Malonyl-[acyl-carrier protein]
